Reaction: PMF (MNXM01) [side 1] + UDP-2,3-diacetamido-2,3-dideoxy-alpha-D-mannuronate (MNXM5322) [side 1] = PMF (MNXM01) [side 2] + UDP-2,3-diacetamido-2,3-dideoxy-alpha-D-mannuronate (MNXM5322) [side 2]
Mass and charge balanced. Transport between compartments.

The same reaction in each source database:
- ModelSEED: H+ [outside] + UDP-2,3-diacetamido-2,3-dideoxy-alpha-D-mannuronate [outside] = H+ [inside] + UDP-2,3-diacetamido-2,3-dideoxy-alpha-D-mannuronate [inside]

Names: TRANS-RXNAVI-26524.ce.brachyexp.CPD-10314_CPD-10314

Source identifiers: ModelSEED rxn29557
MetaNetX MNXR178844
